dehydroxymethylepoxyquinomicin
Mus musculus, Comparative Toxicogenomics Database, MeSH C464444

Interactions in context:
- dehydroxymethylepoxyquinomicin inhibits the reaction [Streptozocin results in increased expression of ICAM1 mRNA] (PMID 17724226)
- dehydroxymethylepoxyquinomicin inhibits the reaction [Streptozocin results in increased expression of ICAM1 protein] (PMID 17724226)
- dehydroxymethylepoxyquinomicin inhibits the reaction [[Formaldehyde co-treated with diisononyl phthalate] promotes the reaction [OVAL protein results in increased secretion of [IL17A protein binds to IL17F protein]]] (PMID 29758289)
- dehydroxymethylepoxyquinomicin inhibits the reaction [[Formaldehyde co-treated with diisononyl phthalate] promotes the reaction [OVAL protein results in increased secretion of IL6 protein]] (PMID 29758289)
- dehydroxymethylepoxyquinomicin inhibits the reaction [[Formaldehyde co-treated with diisononyl phthalate] promotes the reaction [OVAL protein results in increased expression of TSLP protein]] (PMID 29758289)
- dehydroxymethylepoxyquinomicin inhibits the reaction [[Formaldehyde co-treated with diisononyl phthalate] promotes the reaction [OVAL protein results in increased phosphorylation of RELA protein]] (PMID 29758289)
- dehydroxymethylepoxyquinomicin inhibits the reaction [Lipopolysaccharides results in increased expression of TNF] (PMID 21985376)
- dehydroxymethylepoxyquinomicin inhibits the reaction [Streptozocin results in increased expression of VEGFA mRNA] (PMID 17724226)
- dehydroxymethylepoxyquinomicin inhibits the reaction [Streptozocin results in increased expression of VEGFA protein] (PMID 17724226)

Effects on cell and tissue processes:
- dehydroxymethylepoxyquinomicin inhibits the reaction [[Formaldehyde co-treated with diisononyl phthalate] promotes the reaction [OVAL protein results in increased connective tissue replacement involved in inflammatory response wound healing]], in Lung, Epithelium (PMID 29758289)
- dehydroxymethylepoxyquinomicin inhibits the reaction [[Formaldehyde co-treated with diisononyl phthalate] promotes the reaction [OVAL protein results in increased leukocyte migration involved in inflammatory response]], in Lung, Leukocytes, Lymphocytes, Neutrophils (PMID 29758289)
